CNOT7 (CCR4-NOT transcription complex, subunit 7)
Signalling relations curated in SPIKE. Organism: Homo sapiens.

Interacts with: CDK4 (IP) [PMID 16189514]; TOB1 [PMID 18377426]; CDK2 (IP) [PMID 16189514]; CDK1 (IP) [PMID 16189514]; CDK6 (IP) [PMID 16713569]